Reaction: Tryptophan <-> Tryptophan (SABIO-RK)

Homo sapiens: enzyme, SLC7A5 (Q01650), SLC3A2 (P08195). Source: Cloning and functional characterization of a Na(+)-independent, broad-specific neutral amino acid transporter from mammalian intestine (PMID 10631289).
  - Tryptophan => Tryptophan; tissue intestine; inhibited by D-Leucine
  - Tryptophan => Tryptophan; tissue intestine; inhibited by D-Valine
Oryctolagus cuniculus: enzyme, SLC7A5 (Q7YQK4), SLC3A2 (Q7YQK3). Source: Site-directed mutagenesis of rabbit LAT1 at amino acids 219 and 234 (PMID 12614332).
  - Tryptophan => Tryptophan; tissue brain; rate law Michaelis-Menten clearance; recombinant; pH 7.5, 22 °C; concentration(Tryptophan) 0 to 0.0015 M, Km(Tryptophan) 4.78e-05 ± 6e-06 M
  - Tryptophan => Tryptophan; tissue brain
Rattus norvegicus: enzyme, Slc7a5 (Q63016), Slc3a2 (Q794F9). Source: Site-directed mutagenesis of rabbit LAT1 at amino acids 219 and 234 (PMID 12614332).
  - Tryptophan => Tryptophan; tissue brain; rate law Michaelis-Menten clearance; recombinant; pH 7.5, 22 °C; concentration(Tryptophan) 0 to 0.0015 M, Km(Tryptophan) 1.85e-05 ± 1.4e-06 M